Cloxacillin
KEGG compound C06923

Properties
Formula: C19H18ClN3O5S
Exact mass: 435.0656
Mol weight: 435.88

Comment
Same as: D07733

Cross-references
CAS: 61-72-3
PubChem: 9140
ChEBI: 49566
PDB-CCD: CXN[PDBj]
NIKKAJI: J4.818F
